MNXR138777: RE2878

Reaction: L-dehydroascorbic acid + 20-hydroxy-D4-neuroprostane + H2O = 20-hydroperoxy-H4-neuroprostane + H(+) + L-ascorbate
Mass and charge balanced.
Compounds:
- L-dehydroascorbic acid (MNXM1108062; chebi:27956), C6H6O6, charge 0, SMILES O=C1O[C@H]([C@@H](O)CO)C(=O)C1=O
- 20-hydroxy-D4-neuroprostane (MNXM166019; biggM:CE6467), C22H31O5, charge -1, SMILES CCC(O)/C=C/[C@H]1C(=O)CC(O)[C@H]1C/C=C\C/C=C\C/C=C\CCC(=O)[O-]
- H2O (WATER; mnx:WATER), H2O, charge 0, SMILES [H]O[H]
- 20-hydroperoxy-H4-neuroprostane (MNXM163661; biggM:CE6451), C22H31O6, charge -1, SMILES CCC(/C=C/[C@H]1C2CC(OO2)[C@H]1C/C=C\C/C=C\C/C=C\CCC(=O)[O-])OO
- H(+) (MNXM1; mnx:PROTON), H, charge 1, SMILES [H+]
- L-ascorbate (MNXM727871; chebi:38290), C6H7O6, charge -1, SMILES O=C1O[C@H]([C@@H](O)CO)C([O-])=C1O

The same reaction in each source database:
- BiGG RE2878C (RE2878): H2O H2O + Dehydroascorbate + 20-hydroxy-D4-neuroprostane = L-Ascorbate + 20-hydroperoxy-H4-neuroprostane
